intracellular (part 2 of 5)
Organism: Homo sapiens
Source: GO_Intercell, locational category of intercellular communication

Members (15421):
- DBNL, DBP, DBR1, DBT, DBX1, DBX2, DCAF1, DCAF10, DCAF11, DCAF12, DCAF13, DCAF16, DCAF17, DCAF4, DCAF4L1, DCAF5, DCAF6, DCAF7, DCAF8, DCAF8L1, DCAF8L2, DCAKD, DCANP1, DCBLD2, DCC, DCDC1, DCDC2, DCDC2B, DCDC2C, DCHS1, DCK, DCLK1, DCLK2, DCLK3, DCLRE1A, DCLRE1B, DCLRE1C, DCN, DCP1A, DCP1B, DCP2, DCPS, DCST1, DCST2, DCSTAMP, DCT, DCTD, DCTN1, DCTN2, DCTN3
- DCTN4, DCTN5, DCTN6, DCTPP1, DCUN1D1, DCUN1D2, DCUN1D3, DCUN1D4, DCUN1D5, DCX, DCXR, DDA1, DDAH1, DDAH2, DDB1, DDB2, DDC, DDHD1, DDHD2, DDI2, DDIAS, DDIT3, DDIT4, DDIT4L, DDN, DDO, DDOST, DDR1, DDR2, DDRGK1, DDT, DDTL, DDX1, DDX10, DDX11, DDX11L8, DDX12P, DDX17, DDX18, DDX19A, DDX19B, DDX20, DDX21, DDX23, DDX24, DDX25, DDX27, DDX28, DDX31, DDX39A
- DDX39B, DDX3X, DDX3Y, DDX4, DDX41, DDX42, DDX46, DDX47, DDX49, DDX5, DDX50, DDX51, DDX52, DDX53, DDX54, DDX55, DDX56, DDX59, DDX6, DDX60, DDX60L, DEAF1, DECR1, DECR2, DEDD, DEDD2, DEF6, DEFA1B, DEFA3, DEFA4, DEFA5, DEFA6, DEFB1, DEFB103B, DEFB106B, DEFB4A, DEGS1, DEGS2, DEK, DELE1, DENND10, DENND10P1, DENND11, DENND1A, DENND1B, DENND1C, DENND2A, DENND2B, DENND2C, DENND2D
- DENND3, DENND4A, DENND4B, DENND4C, DENND5A, DENND5B, DENND6A, DENND6B, DENR, DEPDC1, DEPDC1B, DEPDC4, DEPDC5, DEPDC7, DEPP1, DEPTOR, DERA, DERL1, DERL2, DERL3, DERPC, DES, DESI1, DESI2, DET1, DEUP1, DFFA, DFFB, DGAT1, DGAT2, DGAT2L6, DGCR6, DGCR6L, DGCR8, DGKA, DGKB, DGKD, DGKE, DGKG, DGKH, DGKI, DGKK, DGKQ, DGKZ, DGLUCY, DGUOK, DHCR24, DHCR7, DHDDS, DHFR
- DHFR2, DHH, DHODH, DHPS, DHRS1, DHRS2, DHRS3, DHRS4, DHRS4L1, DHRS4L2, DHRS7, DHRS7B, DHRS7C, DHRS9, DHRSX, DHTKD1, DHX15, DHX16, DHX29, DHX30, DHX32, DHX33, DHX35, DHX36, DHX37, DHX38, DHX40, DHX58, DHX8, DHX9, DIABLO, DIAPH1, DIAPH2, DIAPH3, DICER1, DIDO1, DIMT1, DIO1, DIO2, DIO3, DIP2A, DIP2B, DIPK1A, DIPK1B, DIPK1C, DIPK2A, DIRAS3, DIS3, DIS3L, DIS3L2
- DISC1, DISP3, DIXDC1, DKC1, DKK1, DKKL1, DLAT, DLC1, DLD, DLEC1, DLG1, DLG2, DLG3, DLG4, DLG5, DLGAP2, DLGAP5, DLK1, DLL1, DLST, DLX1, DLX2, DLX3, DLX4, DLX5, DLX6, DMAC1, DMAC2, DMAC2L, DMAP1, DMBT1, DMBX1, DMC1, DMD, DMGDH, DMP1, DMPK, DMRT1, DMRT2, DMRT3, DMRTA1, DMRTA2, DMRTB1, DMRTC1, DMRTC2, DMTF1, DMTN, DMWD, DMXL1, DMXL2
- DNA2, DNAAF1, DNAAF10, DNAAF11, DNAAF19, DNAAF2, DNAAF3, DNAAF4, DNAAF5, DNAAF6, DNAAF8, DNAH1, DNAH10, DNAH11, DNAH12, DNAH14, DNAH17, DNAH2, DNAH3, DNAH5, DNAH6, DNAH7, DNAH8, DNAH9, DNAI1, DNAI2, DNAI3, DNAI4, DNAI7, DNAJA1, DNAJA2, DNAJA3, DNAJA4, DNAJB1, DNAJB11, DNAJB12, DNAJB13, DNAJB14, DNAJB2, DNAJB3, DNAJB4, DNAJB5, DNAJB6, DNAJB7, DNAJB8, DNAJB9, DNAJC1, DNAJC10, DNAJC11, DNAJC12
- DNAJC13, DNAJC14, DNAJC15, DNAJC16, DNAJC17, DNAJC18, DNAJC19, DNAJC2, DNAJC21, DNAJC24, DNAJC25, DNAJC27, DNAJC3, DNAJC30, DNAJC5, DNAJC5B, DNAJC5G, DNAJC6, DNAJC7, DNAJC8, DNAJC9, DNAL1, DNAL4, DNALI1, DNASE1, DNASE1L1, DNASE1L2, DNASE1L3, DNASE2, DNASE2B, DND1, DNER, DNHD1, DNLZ, DNM1, DNM1L, DNM2, DNM3, DNMBP, DNMT1, DNMT3A, DNMT3B, DNMT3L, DNPEP, DNPH1, DNTT, DNTTIP1, DNTTIP2, DOC2A, DOC2B
- DOCK1, DOCK10, DOCK11, DOCK2, DOCK3, DOCK4, DOCK5, DOCK6, DOCK7, DOCK8, DOCK9, DOHH, DOK1, DOK2, DOK3, DOK4, DOK5, DOK6, DOK7, DOLK, DOLPP1, DONSON, DOP1A, DOP1B, DORIP1, DOT1L, DPAGT1, DPCD, DPEP1, DPEP3, DPF1, DPF2, DPF3, DPH1, DPH2, DPH3, DPH5, DPH6, DPH7, DPM1, DPM2, DPM3, DPP3, DPP4, DPP7, DPP8, DPP9, DPPA2, DPPA3, DPPA4
- DPPA5, DPRX, DPY19L1, DPY19L2, DPY19L2P2, DPY19L3, DPY19L4, DPY30, DPYD, DPYS, DPYSL2, DPYSL3, DPYSL4, DPYSL5, DQX1, DR1, DRAM1, DRAM2, DRAP1, DRC1, DRC12, DRC3, DRC7, DRD1, DRD2, DRD3, DRD4, DRD5, DRG1, DRG2, DRGX, DROSHA, DSC1, DSC2, DSC3, DSCC1, DSE, DSEL, DSG1, DSG2, DSG3, DSN1, DSP, DSPP, DST, DSTN, DSTYK, DTD1, DTD2, DTL
- DTNA, DTNB, DTNBP1, DTWD1, DTWD2, DTX1, DTX2, DTX3, DTX3L, DTX4, DTYMK, DUOX1, DUOX2, DUOXA1, DUOXA2, DUS1L, DUS2, DUSP1, DUSP10, DUSP11, DUSP12, DUSP13A, DUSP13B, DUSP14, DUSP15, DUSP16, DUSP18, DUSP19, DUSP2, DUSP21, DUSP22, DUSP23, DUSP26, DUSP29, DUSP3, DUSP4, DUSP5, DUSP6, DUSP7, DUSP8, DUSP9, DUT, DUX1, DUX3, DUX4, DUX4L2, DUX4L3, DUX4L4, DUX4L5, DUX4L6
- DUX4L7, DUX4L9, DUX5, DUXA, DUXB, DVL1, DVL1P1, DVL2, DVL3, DXO, DYDC1, DYM, DYNAP, DYNC1H1, DYNC1I1, DYNC1I2, DYNC1LI1, DYNC1LI2, DYNC2H1, DYNC2I1, DYNC2I2, DYNC2LI1, DYNLL1, DYNLL2, DYNLRB1, DYNLRB2, DYNLT1, DYNLT2, DYNLT2B, DYNLT3, DYNLT4, DYNLT5, DYRK1A, DYRK1B, DYRK2, DYRK3, DYRK4, DYSF, DZANK1, DZIP1, DZIP1L, DZIP3, E2F1, E2F2, E2F3, E2F4, E2F5, E2F6, E2F7, E2F8
- E4F1, EAF1, EAF2, EAPP, EARS2, EBAG9, EBF1, EBF2, EBF3, EBF4, EBI3, EBNA1BP2, EBP, EBPL, ECD, ECE1, ECE2, ECH1, ECHDC1, ECHDC2, ECHDC3, ECHS1, ECI1, ECI2, ECM1, ECPAS, ECRG4, ECSCR, ECSIT, ECT2, EDA, EDA2R, EDAR, EDARADD, EDC3, EDC4, EDEM1, EDEM2, EDEM3, EDF1, EDN1, EDN2, EDN3, EDNRA, EDNRB, EDRF1, EEA1, EED, EEF1A1, EEF1A1P5
- EEF1A2, EEF1AKMT1, EEF1AKMT2, EEF1AKMT3, EEF1AKMT4-ECE2, EEF1B2, EEF1D, EEF1E1, EEF1G, EEF2, EEF2K, EEF2KMT, EEFSEC, EEIG1, EFCAB11, EFCAB2, EFCAB6, EFCAB7, EFCAB9, EFHB, EFHC1, EFHC2, EFHD1, EFL1, EFNA1, EFNA5, EFNB1, EFR3A, EFR3B, EFS, EFTUD2, EGF, EGFR, EGLN1, EGLN2, EGLN3, EGR1, EGR2, EGR3, EGR4, EHBP1, EHBP1L1, EHD1, EHD2, EHD3, EHD4, EHF, EHHADH, EHMT1, EHMT2
- EI24, EID1, EID2, EID2B, EID3, EIF1, EIF1AD, EIF1AX, EIF1AY, EIF1B, EIF2A, EIF2AK1, EIF2AK2, EIF2AK3, EIF2AK4, EIF2B1, EIF2B2, EIF2B3, EIF2B4, EIF2B5, EIF2D, EIF2S1, EIF2S2, EIF2S3, EIF2S3B, EIF3A, EIF3B, EIF3C, EIF3CL, EIF3D, EIF3E, EIF3F, EIF3G, EIF3H, EIF3I, EIF3J, EIF3K, EIF3L, EIF3M, EIF4A1, EIF4A2, EIF4A3, EIF4B, EIF4E, EIF4E1B, EIF4E2, EIF4E3, EIF4EBP1, EIF4EBP2, EIF4EBP3
- EIF4ENIF1, EIF4G1, EIF4G2, EIF4G3, EIF4H, EIF5, EIF5A, EIF5A2, EIF5AL1, EIF5B, EIF6, EIPR1, ELAC1, ELAC2, ELANE, ELAPOR1, ELAVL1, ELAVL4, ELF1, ELF2, ELF3, ELF4, ELF5, ELK1, ELK3, ELK4, ELL, ELL2, ELL3, ELMO1, ELMO2, ELMO3, ELMOD1, ELMOD3, ELOA, ELOA2, ELOB, ELOC, ELOF1, ELOVL1, ELOVL2, ELOVL3, ELOVL4, ELOVL5, ELOVL6, ELOVL7, ELP1, ELP2, ELP3, ELP4
- ELP5, ELP6, EMC1, EMC10, EMC2, EMC3, EMC4, EMC6, EMC7, EMC8, EMC9, EMD, EME1, EME2, EMG1, EMID1, EMILIN1, EMILIN3, EML1, EML2, EML3, EML4, EML5, EML6, EMP2, EMSY, EMX1, EMX2, EN1, EN2, ENAH, ENAM, ENC1, ENDOD1, ENDOG, ENDOU, ENDOV, ENG, ENGASE, ENHO, ENKD1, ENKUR, ENO1, ENO2, ENO3, ENOPH1, ENOSF1, ENOX2, ENPEP, ENPP1
- ENPP3, ENPP4, ENPP7, ENSA, ENTHD1, ENTPD2, ENTPD4, ENTPD5, ENTPD6, ENTPD7, ENTR1, ENTREP1, ENY2, EOGT, EOLA1, EOLA2, EOMES, EP300, EP400, EPAS1, EPB41, EPB41L1, EPB41L2, EPB41L3, EPB41L4A, EPB41L4B, EPB41L5, EPB42, EPC1, EPC2, EPCIP, EPDR1, EPG5, EPGN, EPHA2, EPHA3, EPHA4, EPHA5, EPHA7, EPHA8, EPHB1, EPHB2, EPHB3, EPHB4, EPHB6, EPHX1, EPHX2, EPHX3, EPM2A, EPM2AIP1
- EPN1, EPN2, EPN3, EPO, EPOP, EPOR, EPPIN, EPPK1, EPRS1, EPS15, EPS15L1, EPS8, EPS8L1, EPS8L2, EPS8L3, EPX, EQTN, ERAL1, ERAP1, ERAP2, ERAS, ERBB2, ERBB3, ERBB4, ERBIN, ERC1, ERC2, ERCC1, ERCC2, ERCC3, ERCC4, ERCC5, ERCC6, ERCC6L, ERCC6L2, ERCC8, EREG, ERF, ERFE, ERFL, ERG, ERG28, ERGIC1, ERGIC2, ERGIC3, ERH, ERI1, ERICH3, ERICH6, ERLEC1
- ERLIN1, ERLIN2, ERLN, ERMAP, ERMARD, ERMN, ERMP1, ERN1, ERN2, ERO1A, ERO1B, ERP27, ERP29, ERP44, ERRFI1, ERVK-16, ESCO1, ESCO2, ESD, ESF1, ESPL1, ESPN, ESPNL, ESR1, ESR2, ESRG, ESRP1, ESRP2, ESRRA, ESRRB, ESRRG, ESS2, ESX1, ESYT1, ESYT2, ESYT3, ETAA1, ETF1, ETFA, ETFB, ETFBKMT, ETFDH, ETFRF1, ETHE1, ETNK1, ETNK2, ETNPPL, ETS1, ETS2, ETV1
- ETV2, ETV3, ETV3L, ETV4, ETV5, ETV6, ETV7, EVA1A, EVC, EVC2, EVI2A, EVI5, EVL, EVPL, EVX1, EVX2, EWSR1, EXD1, EXD2, EXO1, EXO5, EXOC1, EXOC2, EXOC3, EXOC3L1, EXOC3L2, EXOC3L4, EXOC4, EXOC5, EXOC6, EXOC6B, EXOC7, EXOC8, EXOG, EXOSC1, EXOSC10, EXOSC2, EXOSC3, EXOSC4, EXOSC5, EXOSC6, EXOSC7, EXOSC8, EXOSC9, EXPH5, EXT1, EXT2, EXTL1, EXTL2, EXTL3
- EYA1, EYA2, EYA3, EYA4, EYS, EZH1, EZH2, EZHIP, EZR, F10, F11R, F12, F13A1, F2, F2R, F2RL1, F3, F5, F7, F8, F8A3, F9, FA2H, FAAH, FAAH2, FAAP100, FAAP20, FAAP24, FABP1, FABP12, FABP2, FABP3, FABP4, FABP5, FABP5P3, FABP6, FABP7, FABP9, FADD, FADS1, FADS2, FADS2B, FADS3, FAF1, FAF2, FAH, FAHD1, FAHD2A, FAHD2B, FAIM
- FAIM2, FAM107A, FAM110A, FAM110B, FAM110C, FAM111A, FAM111B, FAM114A1, FAM118B, FAM120A, FAM120B, FAM120C, FAM124B, FAM131B, FAM136A, FAM13A, FAM13B, FAM156A, FAM161A, FAM161B, FAM162A, FAM168B, FAM169A, FAM170A, FAM170B, FAM174B, FAM174C, FAM181A, FAM184A, FAM185A, FAM193B, FAM200C, FAM209A, FAM209B, FAM20A, FAM20B, FAM20C, FAM210A, FAM210B, FAM217B, FAM220A, FAM220BP, FAM222B, FAM234B, FAM241A, FAM32A, FAM3C, FAM47E, FAM50A, FAM50B
- FAM53A, FAM53B, FAM53C, FAM72A, FAM72B, FAM72C, FAM72D, FAM76A, FAM76B, FAM81A, FAM81B, FAM83A, FAM83B, FAM83C, FAM83D, FAM83E, FAM83G, FAM83H, FAM89B, FAM8A1, FAM91A1, FAM98A, FAM98B, FAM9A, FAM9B, FAM9C, FAN1, FANCA, FANCB, FANCC, FANCD2, FANCE, FANCF, FANCG, FANCI, FANCL, FANCM, FANK1, FAP, FAR1, FAR2, FARP1, FARP2, FARS2, FARSA, FARSB, FAS, FASLG, FASN, FASTK
- FASTKD1, FASTKD2, FASTKD3, FASTKD5, FAT1, FAT2, FAT4, FATE1, FAU, FAXC, FAXDC2, FBF1, FBH1, FBL, FBLIM1, FBLL1, FBLN1, FBN1, FBP1, FBP2, FBXL12, FBXL13, FBXL14, FBXL15, FBXL16, FBXL17, FBXL18, FBXL19, FBXL2, FBXL20, FBXL21P, FBXL22, FBXL3, FBXL4, FBXL5, FBXL7, FBXL8, FBXO10, FBXO11, FBXO15, FBXO17, FBXO2, FBXO21, FBXO22, FBXO25, FBXO27, FBXO28, FBXO3, FBXO30, FBXO31
- FBXO32, FBXO38, FBXO4, FBXO40, FBXO41, FBXO43, FBXO44, FBXO45, FBXO48, FBXO5, FBXO6, FBXO7, FBXO8, FBXO9, FBXW10, FBXW11, FBXW12, FBXW2, FBXW4, FBXW5, FBXW7, FBXW8, FBXW9, FCAR, FCER1G, FCF1, FCGBP, FCGR1A, FCGR1BP, FCGR2A, FCGR2B, FCGR2C, FCGR3A, FCGR3B, FCGRT, FCHO1, FCHO2, FCHSD1, FCHSD2, FCMR, FCN1, FCRL3, FCRLA, FCRLB, FCSK, FDFT1, FDPS, FDX1, FDX2, FDXACB1
- FDXR, FECH, FEM1A, FEM1B, FEM1C, FEN1, FER, FER1L5, FER1L6, FERD3L, FERMT1, FERMT2, FERMT3, FERRY3, FES, FEV, FEZ1, FEZ2, FEZF1, FEZF2, FFAR4, FGA, FGB, FGD1, FGD2, FGD3, FGD4, FGD5, FGD6, FGF1, FGF10, FGF11, FGF12, FGF13, FGF14, FGF16, FGF17, FGF18, FGF19, FGF2, FGF20, FGF21, FGF22, FGF23, FGF3, FGF4, FGF5, FGF6, FGF7, FGF8
- FGF9, FGFR1, FGFR1OP2, FGFR2, FGFR3, FGFR4, FGFRL1, FGG, FGGY, FGL2, FGR, FH, FHDC1, FHIP1B, FHIT, FHL1, FHL2, FHL3, FHL5, FHOD1, FHOD3, FIBIN, FIBP, FICD, FIG4, FIGLA, FIGN, FIGNL1, FIGNL2, FILIP1, FILIP1L, FIP1L1, FIRRM, FIS1, FITM1, FITM2, FIZ1, FKBP10, FKBP11, FKBP14, FKBP15, FKBP1A, FKBP1B, FKBP1C, FKBP2, FKBP3, FKBP4, FKBP5, FKBP6, FKBP7
- FKBP8, FKBP9, FKBP9P1, FKBPL, FKRP, FKTN, FLACC1, FLAD1, FLCN, FLG, FLG2, FLI1, FLII, FLNA, FLNB, FLNC, FLOT1, FLOT2, FLRT1, FLRT2, FLRT3, FLT1, FLT3, FLT3LG, FLT4, FLVCR1, FLVCR2, FLYWCH1, FMC1, FMN1, FMN2, FMNL1, FMNL2, FMNL3, FMO1, FMO2, FMO3, FMO4, FMO5, FMO6P, FMOD, FMR1, FN1, FN3K, FN3KRP, FNBP1, FNBP1L, FNBP4, FNDC3A, FNDC3B
- FNDC4, FNDC5, FNDC8, FNIP1, FNIP2, FNTA, FNTB, FOCAD, FOLH1, FOLH1B, FOLR1, FOLR3, FOS, FOSB, FOSL1, FOSL2, FOXA1, FOXA2, FOXA3, FOXB1, FOXB2, FOXC1, FOXC2, FOXD1, FOXD2, FOXD3, FOXD4, FOXD4L1, FOXD4L3, FOXD4L4, FOXD4L5, FOXD4L6, FOXE1, FOXE3, FOXF1, FOXF2, FOXG1, FOXH1, FOXI1, FOXI2, FOXI3, FOXJ1, FOXJ2, FOXJ3, FOXK1, FOXK2, FOXL1, FOXL2, FOXL2NB, FOXL3
- FOXM1, FOXN1, FOXN2, FOXN3, FOXN4, FOXO1, FOXO3, FOXO3B, FOXO4, FOXO6, FOXP1, FOXP2, FOXP3, FOXP4, FOXQ1, FOXR1, FOXR2, FOXRED1, FOXRED2, FOXS1, FPGS, FPGT, FPR1, FPR2, FRA10AC1, FRAT1, FRAT2, FREY1, FRG1, FRG2, FRG2B, FRG2C, FRK, FRMD1, FRMD3, FRMD4A, FRMD4B, FRMD5, FRMD6, FRMD7, FRMD8, FRMPD1, FRMPD2, FRMPD3, FRRS1L, FRS2, FRS3, FRY, FRYL, FRZB
- FSAF1, FSBP, FSCN1, FSCN2, FSCN3, FSD1, FSD2, FSHB, FSHR, FST, FSTL1, FSTL3, FSTL4, FTCD, FTH1, FTH1P19, FTHL17, FTL, FTMT, FTO, FTSJ1, FTSJ3, FUBP1, FUBP3, FUCA1, FUCA2, FUNDC1, FUNDC2, FUOM, FURIN, FUS, FUT1, FUT10, FUT11, FUT2, FUT3, FUT4, FUT5, FUT6, FUT7, FUT8, FUT9, FUZ, FXN, FXR1, FXR2, FXYD3, FYB1, FYCO1, FYN
- FYTTD1, FZD1, FZD10, FZD2, FZD3, FZD4, FZD5, FZD6, FZD7, FZD8, FZD9, FZR1, G0S2, G2E3, G3BP1, G3BP2, G6PC1, G6PC2, G6PC3, G6PD, GAA, GAB1, GAB2, GAB3, GAB4, GABARAP, GABARAPL1, GABARAPL2, GABARAPL3, GABBR1, GABBR2, GABPA, GABPB1, GABPB2, GABRA1, GABRA2, GABRA5, GABRB1, GABRB2, GABRB3, GABRG2, GABRG3, GABRR1, GABRR2, GAD1, GAD2, GADD45A, GADD45B, GADD45G, GADD45GIP1
- GADL1, GAK, GAL, GAL3ST1, GAL3ST2, GAL3ST3, GAL3ST4, GALC, GALE, GALK1, GALK2, GALM, GALNS, GALNT1, GALNT10, GALNT11, GALNT12, GALNT13, GALNT14, GALNT15, GALNT16, GALNT17, GALNT18, GALNT2, GALNT3, GALNT4, GALNT5, GALNT6, GALNT7, GALNT8, GALNT9, GALNTL5, GALNTL6, GALT, GAMT, GAN, GANAB, GAP43, GAPDH, GAPDHS, GAPT, GAPVD1, GAR1, GAREM1, GARIN1A, GARIN1B, GARIN3, GARIN4, GARIN5A, GARNL3
- GARRE1, GARS1, GART, GAS1, GAS2, GAS2L1, GAS2L2, GAS2L3, GAS6, GAS7, GAS8, GASK1A, GASK1B, GATA1, GATA2, GATA3, GATA4, GATA5, GATA6, GATAD1, GATAD2A, GATAD2B, GATB, GATC, GATD1, GATD3, GATM, GBA1, GBA2, GBA3, GBE1, GBF1, GBGT1, GBP1, GBP2, GBP3, GBP4, GBP5, GBP6, GBP7, GBX1, GBX2, GC, GCA, GCAT, GCC1, GCC2, GCDH, GCFC2, GCG
- GCH1, GCHFR, GCK, GCKR, GCLC, GCLM, GCM1, GCM2, GCN1, GCNA, GCNT1, GCNT2, GCNT3, GCNT4, GCNT7, GCSAM, GCSH, GDA, GDAP1, GDAP1L1, GDAP2, GDE1, GDF11, GDF15, GDF2, GDF3, GDF5, GDF5-AS1, GDF6, GDF7, GDF9, GDI1, GDI2, GDNF, GDPD1, GDPD2, GDPD3, GDPD5, GDPGP1, GEM, GEMIN2, GEMIN4, GEMIN5, GEMIN6, GEMIN7, GEMIN8, GEN1, GET1, GET3, GET4
- GFAP, GFER, GFI1, GFI1B, GFM1, GFM2, GFPT1, GFPT2, GFRA1, GFRA3, GFRAL, GFUS, GFY, GGA1, GGA2, GGA3, GGACT, GGCT, GGCX, GGH, GGNBP1, GGNBP2, GGPS1, GGT2P, GGTA1, GH1, GH2, GHDC, GHITM, GHR, GHRH, GHRHR, GHRL, GID4, GID8, GIGYF1, GIGYF2, GIMAP1, GIMAP2, GIMAP4, GIMAP5, GIMAP6, GIMAP7, GIMAP8, GINS1, GINS2, GINS3, GINS4, GIP, GIPC1
- GIPC2, GIT1, GIT2, GJA1, GJB1, GJB2, GJB3, GJB4, GJB6, GJC1, GK, GK2, GK3, GK5, GKAP1, GKN1, GKN2, GLA, GLB1, GLB1L, GLB1L2, GLB1L3, GLCCI1, GLCE, GLDC, GLE1, GLG1, GLI1, GLI2, GLI3, GLI4, GLIPR1, GLIPR1L1, GLIPR2, GLIS1, GLIS2, GLIS3, GLMN, GLMP, GLO1, GLOD4, GLP1R, GLRA1, GLRB, GLRX, GLRX2, GLRX3, GLRX5, GLS, GLS2
- GLT1D1, GLT6D1, GLT8D1, GLT8D2, GLTP, GLTPD2, GLUD1, GLUD2, GLUL, GLYAT, GLYATL1, GLYATL1B, GLYATL2, GLYATL3, GLYCTK, GLYR1, GM2A, GMCL1, GMCL2, GMDS, GMEB1, GMEB2, GMFB, GMFG, GMIP, GML, GMNC, GMNN, GMPPA, GMPPB, GMPR, GMPR2, GMPS, GNA11, GNA12, GNA13, GNA14, GNA15, GNAI1, GNAI2, GNAI3, GNAL, GNAO1, GNAQ, GNAS, GNAT1, GNAT2, GNAT3, GNAZ, GNB1
- GNB1L, GNB2, GNB3, GNB4, GNB5, GNE, GNL1, GNL2, GNL3, GNL3L, GNLY, GNMT, GNPAT, GNPDA1, GNPDA2, GNPNAT1, GNPTAB, GNPTG, GNRH1, GNS, GOLGA1, GOLGA2, GOLGA3, GOLGA4, GOLGA5, GOLGA6A, GOLGA6B, GOLGA6C, GOLGA6D, GOLGA6L7, GOLGA7, GOLGA7B, GOLGA8A, GOLGA8B, GOLGA8CP, GOLGA8DP, GOLGA8F, GOLGA8G, GOLGA8H, GOLGA8IP, GOLGA8J, GOLGA8K, GOLGA8M, GOLGA8N, GOLGA8O, GOLGA8Q, GOLGA8R, GOLGA8S, GOLGA8T, GOLGB1
- GOLIM4, GOLM1, GOLM2, GOLPH3, GOLPH3L, GOLT1A, GOLT1B, GON4L, GON7, GOPC, GORAB, GORASP1, GORASP2, GOSR1, GOSR2, GOT1, GOT1L1, GOT2, GP2, GPAA1, GPAM, GPAT2, GPAT3, GPAT4, GPATCH1, GPATCH11, GPATCH2, GPATCH2L, GPATCH3, GPATCH4, GPATCH8, GPBAR1, GPBP1, GPBP1L1, GPC1, GPC2, GPC3, GPC4, GPC5, GPC6, GPCPD1, GPD1, GPD1L, GPD2, GPER1, GPHB5, GPHN, GPI, GPIHBP1, GPKOW
- GPLD1, GPN1, GPNMB, GPR101, GPR107, GPR108, GPR119, GPR12, GPR135, GPR137, GPR137B, GPR137C, GPR142, GPR143, GPR15, GPR151, GPR155, GPR158, GPR161, GPR174, GPR18, GPR183, GPR19, GPR3, GPR37, GPR37L1, GPR4, GPR50, GPR55, GPR6, GPR61, GPR62, GPR63, GPR65, GPR75, GPR84, GPR85, GPR87, GPR88, GPR89A, GPR89B, GPRASP1, GPRASP2, GPRASP3, GPRC5A, GPRC5B, GPRC5C, GPRC6A, GPRIN3, GPS1
- GPS2, GPSM1, GPSM2, GPSM3, GPT, GPT2, GPX1, GPX2, GPX4, GPX7, GPX8, GRAMD1A, GRAMD1B, GRAMD1C, GRAMD2A, GRAMD2B, GRAMD4, GRAP, GRAP2, GRAPL, GRB10, GRB14, GRB2, GRB7, GREB1, GREB1L, GREM1, GRHL1, GRHL2, GRHL3, GRHPR, GRIA1, GRIA2, GRIA3, GRIA4, GRID2IP, GRIK1, GRIK2, GRIK3, GRIK5, GRIN1, GRIN2A, GRIN2B, GRIN2C, GRIN2D, GRIN3A, GRINA, GRIP1, GRIP2, GRIPAP1
- GRK1, GRK2, GRK3, GRK4, GRK5, GRK6, GRK7, GRM1, GRM2, GRM4, GRM5, GRM6, GRM7, GRN, GRP, GRPEL1, GRPEL2, GRSF1, GRTP1, GRWD1, GSAP, GSC, GSC2, GSDMA, GSDMB, GSDMC, GSDMD, GSDME, GSG1, GSK3A, GSK3B, GSKIP, GSN, GSPT1, GSPT2, GSR, GSS, GSTA1, GSTA2, GSTA3, GSTA4, GSTA5, GSTCD, GSTK1, GSTM1, GSTM2, GSTM3, GSTM4, GSTM5, GSTO1
- GSTO2, GSTP1, GSTT1, GSTT2, GSTT2B, GSTT4, GSTZ1, GSX1, GSX2, GTDC1, GTF2A1, GTF2A1L, GTF2A2, GTF2B, GTF2E1, GTF2E2, GTF2F1, GTF2F2, GTF2H1, GTF2H2, GTF2H2C, GTF2H3, GTF2H4, GTF2H5, GTF2I, GTF2IRD1, GTF2IRD2, GTF2IRD2B, GTF3A, GTF3C1, GTF3C2, GTF3C3, GTF3C4, GTF3C5, GTF3C6, GTPBP1, GTPBP10, GTPBP2, GTPBP3, GTPBP4, GTPBP6, GTPBP8, GTSE1, GTSF1, GUCA1A, GUCA1B, GUCA2B, GUCY1A1, GUCY1A2, GUCY1B1
- GUCY1B2, GUCY2C, GUCY2D, GUCY2F, GUF1, GUK1, GULP1, GUSB, GVINP1, GYG1, GYG2, GYPA, GYPC, GYS1, GYS2, GZF1, GZMA, GZMB, GZMH, H1-0, H1-1, H1-10, H1-2, H1-3, H1-4, H1-5, H1-6, H1-7, H1-8, H1-9P, H2AB1, H2AB3, H2AC1, H2AC12, H2AC14, H2AC15, H2AC18, H2AC20, H2AC21, H2AC25, H2AC4, H2AC6, H2AC7, H2AJ, H2AL3, H2AP, H2AX, H2AZ1, H2AZ2, H2BC1
- H2BC11, H2BC12, H2BC12L, H2BC13, H2BC14, H2BC15, H2BC17, H2BC18, H2BC19P, H2BC20P, H2BC21, H2BC26, H2BC3, H2BC5, H2BC7, H2BC9, H2BK1, H2BN1, H2BW1, H2BW2, H3-3A, H3-4, H3-5, H3-7, H3C11, H3C15, H3Y1, H3Y2, H4C4, H4C7, H6PD, HAAO, HABP4, HACD1, HACD2, HACD3, HACD4, HACE1, HACL1, HADH, HADHA, HADHB, HAGH, HAL, HAND1, HAND2, HAO1, HAO2, HAP1, HAPSTR1
- HAPSTR2, HARBI1, HARS1, HARS2, HAS1, HAS2, HAS3, HASPIN, HAT1, HAUS1, HAUS2, HAUS3, HAUS4, HAUS5, HAUS6, HAUS7, HAUS8, HAVCR2, HAX1, HBA2, HBB, HBD, HBE1, HBEGF, HBG1, HBG2, HBM, HBP1, HBQ1, HBS1L, HBZ, HCCS, HCFC1, HCFC1R1, HCFC2, HCK, HCLS1, HCN4, HCRT, HCRTR1, HCRTR2, HCST, HDAC1, HDAC10, HDAC11, HDAC2, HDAC3, HDAC4, HDAC5, HDAC6
- HDAC7, HDAC8, HDAC9, HDC, HDGF, HDGFL1, HDGFL2, HDGFL3, HDHD2, HDHD3, HDHD5, HDLBP, HDX, HEATR1, HEATR3, HEATR5A, HEATR5B, HEBP1, HEBP2, HECA, HECTD2, HECTD3, HECW1, HECW2, HEG1, HELB, HELLS, HELQ, HELT, HELZ, HELZ2, HEMGN, HEMK1, HEMK2, HENMT1, HEPACAM, HEPACAM2, HEPH, HEPN1, HERC1, HERC2, HERC2P3, HERC3, HERC4, HERC5, HERC6, HERPUD1, HERPUD2, HERV-K104, HERVK
- HES1, HES2, HES3, HES4, HES5, HES6, HES7, HESX1, HEXA, HEXB, HEXD, HEXIM1, HEXIM2, HEY1, HEY2, HEYL, HFE, HFM1, HGD, HGF, HGFAC, HGS, HGSNAT, HHAT, HHATL, HHEX, HHIP, HIBADH, HIBCH, HIC1, HIC2, HID1, HIF1A, HIF1AN, HIF3A, HIGD1A, HIGD1B, HIGD1C, HIGD2A, HIGD2B, HIKESHI, HILPDA, HINFP, HINT1, HINT2, HINT3, HIP1, HIP1R, HIPK1, HIPK2
- HIPK3, HIPK4, HIRA, HIRIP3, HIVEP1, HIVEP2, HIVEP3, HJURP, HK1, HK2, HK3, HKDC1, HLA-A, HLA-B, HLA-C, HLA-DMA, HLA-DMB, HLA-DOA, HLA-DOB, HLA-DPA1, HLA-DPB1, HLA-DQA1, HLA-DQA2, HLA-DQB1, HLA-DQB2, HLA-DRA, HLA-DRB1, HLA-DRB3, HLA-DRB4, HLA-DRB5, HLA-E, HLA-F, HLA-G, HLA-H, HLCS, HLF, HLTF, HLX, HM13, HMBOX1, HMBS, HMCES, HMCN1, HMCN2, HMG20A, HMG20B, HMGA1, HMGA2, HMGB1, HMGB1P1
- HMGB2, HMGB3, HMGB4, HMGCL, HMGCLL1, HMGCR, HMGCS1, HMGCS2, HMGN1, HMGN2, HMGN2P46, HMGN3, HMGN4, HMGN5, HMGXB3, HMGXB4, HMMR, HMOX1, HMOX2, HMX1, HMX2, HMX3, HNF1A, HNF1B, HNF4A, HNF4G, HNMT, HNRNPA0, HNRNPA1, HNRNPA1L2, HNRNPA1L3, HNRNPA2B1, HNRNPA3, HNRNPAB, HNRNPC, HNRNPCL1, HNRNPCL2, HNRNPCL3, HNRNPCL4, HNRNPD, HNRNPDL, HNRNPF, HNRNPH1, HNRNPH2, HNRNPH3, HNRNPK, HNRNPL, HNRNPLL, HNRNPM, HNRNPR
- HNRNPU, HNRNPUL1, HNRNPUL2, HOATZ, HOGA1, HOMER1, HOMER2, HOMER3, HOMEZ, HOOK1, HOOK2, HOOK3, HOPX, HORMAD1, HORMAD2, HOXA1, HOXA10, HOXA11, HOXA13, HOXA2, HOXA3, HOXA4, HOXA5, HOXA6, HOXA7, HOXA9, HOXB1, HOXB13, HOXB2, HOXB3, HOXB4, HOXB5, HOXB6, HOXB7, HOXB8, HOXB9, HOXC10, HOXC11, HOXC12, HOXC13, HOXC4, HOXC5, HOXC6, HOXC8, HOXC9, HOXD1, HOXD10, HOXD11, HOXD12, HOXD13
- HOXD3, HOXD4, HOXD8, HOXD9, HP, HP1BP3, HPCA, HPD, HPDL, HPF1, HPGD, HPGDS, HPN, HPRT1, HPS1, HPS3, HPS4, HPS5, HPS6, HPSE, HPX, HR, HRAS, HRC, HRG, HRH1, HRH4, HRK, HRNR, HROB, HS1BP3, HS2ST1, HS3ST1, HS3ST2, HS3ST3A1, HS3ST3B1, HS3ST4, HS3ST5, HS3ST6, HS6ST1, HS6ST2, HS6ST3, HSBP1, HSBP1L1, HSCB, HSD11B1, HSD11B1L, HSD11B2, HSD17B1, HSD17B10
- HSD17B11, HSD17B12, HSD17B13, HSD17B14, HSD17B2, HSD17B3, HSD17B4, HSD17B6, HSD17B7, HSD17B8, HSD3B1, HSD3B2, HSD3B7, HSDL1, HSDL2, HSF1, HSF2, HSF2BP, HSF4, HSF5, HSFX2, HSFX3, HSFX4, HSFY2, HSH2D, HSP90AA1, HSP90AA2P, HSP90AA4P, HSP90AA5P, HSP90AB1, HSP90AB2P, HSP90AB3P, HSP90AB4P, HSP90B1, HSP90B2P, HSPA12A, HSPA13, HSPA14, HSPA1A, HSPA1B, HSPA1L, HSPA2, HSPA4, HSPA4L, HSPA5, HSPA6, HSPA7, HSPA8, HSPA9, HSPB1
- HSPB2, HSPB3, HSPB6, HSPB7, HSPB8, HSPB9, HSPBAP1, HSPBP1, HSPD1, HSPE1, HSPG2, HSPH1, HTATIP2, HTATSF1, HTD2, HTN1, HTN3, HTR1B, HTR2A, HTR2B, HTR2C, HTR4, HTR6, HTR7, HTRA1, HTRA2, HTT, HUNK, HUS1, HUS1B, HUWE1, HVCN1, HYAL1, HYAL2, HYAL3, HYAL4, HYCC1, HYCC2, HYDIN, HYKK, HYLS1, HYOU1, HYPK, IAPP, IARS1, IARS2, IBA57, IBTK, ICA1, ICA1L
- ICAM1, ICE1, ICE2, ICMT, ID1, ID2, ID3, ID4, IDE, IDH1, IDH2, IDH3A, IDH3B, IDH3G, IDI1, IDI2, IDO1, IDO2, IDS, IDUA, IER2, IER3, IER3IP1, IER5, IFFO1, IFFO2, IFI16, IFI27, IFI27L1, IFI27L2, IFI30, IFI35, IFI44, IFI44L, IFI6, IFIH1, IFIT1, IFIT1B, IFIT2, IFIT3, IFIT5, IFITM1, IFITM2, IFITM3, IFITM5, IFNAR1, IFNG, IFNGR2, IFNL4, IFRD1
- IFRD2, IFT122, IFT140, IFT172, IFT20, IFT22, IFT25, IFT27, IFT43, IFT46, IFT52, IFT56, IFT57, IFT70A, IFT70B, IFT74, IFT80, IFT81, IFT88, IFTAP, IGBP1, IGBP1C, IGF1, IGF1R, IGF2, IGF2BP1, IGF2BP2, IGF2BP3, IGF2R, IGFBP1, IGFBP3, IGFBP4, IGFBP5, IGFBP6, IGFBP7, IGFLR1, IGFN1, IGHMBP2, IGLL1, IHH, IHO1, IK, IKBIP, IKBKB, IKBKE, IKBKG, IKZF1, IKZF2, IKZF3, IKZF4
- IKZF5, IL10, IL10RA, IL11, IL12A, IL12B, IL13, IL15, IL15RA, IL16, IL17A, IL17RB, IL17RD, IL17RE, IL18, IL18R1, IL19, IL1A, IL1B, IL1F10, IL1R1, IL1R2, IL1RAPL1, IL1RL1, IL1RN, IL20RA, IL22RA2, IL23A, IL26, IL27, IL2RB, IL2RG, IL31RA, IL32, IL33, IL34, IL36A, IL36B, IL36G, IL36RN, IL37, IL4I1, IL4R, IL6, IL7R, ILDR1, ILDR2, ILF2, ILF3, ILK
- ILKAP, ILRUN, ILVBL, IMMP1L, IMMP2L, IMMT, IMP3, IMP4, IMPA1, IMPA2, IMPACT, IMPDH1, IMPDH2, IMUP, INA, INAVA, INCA1, INCENP, INF2, ING1, ING2, ING3, ING4, ING5, INHBA, INHBB, INIP, INKA1, INKA2, INMT, INO80, INO80B, INO80C, INO80D, INO80E, INPP1, INPP4A, INPP4B, INPP5A, INPP5B, INPP5D, INPP5E, INPP5F, INPP5J, INPP5K, INPPL1, INS, INSC, INSIG1, INSIG2
- INSM1, INSM2, INSR, INTS1, INTS10, INTS11, INTS12, INTS13, INTS14, INTS15, INTS2, INTS3, INTS4, INTS5, INTS6, INTS6L, INTS7, INTS8, INTS9, INTU, INVS, IP6K1, IP6K2, IP6K3, IPCEF1, IPMK, IPO11, IPO13, IPO4, IPO5, IPO7, IPO8, IPO9, IPP, IPPK, IQCA1, IQCA1L, IQCB1, IQCD, IQCF1, IQCG, IQCH, IQCJ-SCHIP1, IQCN, IQGAP1, IQGAP2, IQGAP3, IQSEC1, IQSEC2, IQSEC3
- IQUB, IRAG1, IRAG2, IRAK1, IRAK1BP1, IRAK2, IRAK3, IRAK4, IREB2, IRF1, IRF2, IRF2BP1, IRF2BP2, IRF2BPL, IRF3, IRF4, IRF5, IRF6, IRF7, IRF8, IRF9, IRGC, IRGM, IRGQ, IRS1, IRS2, IRS4, IRX1, IRX2, IRX3, IRX4, IRX5, IRX6, ISCA1, ISCA2, ISCU, ISG15, ISG20, ISG20L2, ISL1, ISL2, ISLR, ISOC1, ISOC2, IST1, ISX, ISY1, ISYNA1, ITCH, ITFG2
- ITGA1, ITGA2, ITGA2B, ITGA3, ITGA5, ITGA8, ITGAL, ITGAM, ITGAV, ITGAX, ITGB1, ITGB1BP1, ITGB1BP2, ITGB2, ITGB3, ITGB3BP, ITGB4, ITGB5, ITIH2, ITIH3, ITIH4, ITK, ITM2A, ITM2B, ITM2C, ITPA, ITPK1, ITPKA, ITPKB, ITPKC, ITPR1, ITPR2, ITPR3, ITPRID2, ITPRIP, ITPRIPL1, ITSN1, ITSN2, IVD, IVL, IVNS1ABP, IWS1, IYD, IZUMO1, IZUMO3, IZUMO4, InSet4-G, JADE1, JADE2, JADE3
- JAGN1, JAK1, JAK2, JAK3, JAKMIP1, JAKMIP2, JAKMIP3, JAM3, JAML, JARID2, JAZF1, JCAD, JDP2, JKAMP, JMJD1C, JMJD4, JMJD6, JMJD7, JMJD8, JMY, JOSD1, JOSD2, JPH1, JPH2, JPH3, JPH4, JPT1, JPT2, JRK, JRKL, JSRP1, JTB, JUN, JUNB, JUND, JUP, KALRN, KANK1, KANK2, KANK3, KANK4, KANSL1, KANSL2, KANSL3, KARS1, KASH5, KAT14, KAT2A, KAT2B, KAT5